Equation: (9Z,12Z)-octadecadienoate + O2 = (11S)-hydroperoxy-(9Z,12Z)-octadecadienoate
Participants:
- (9Z,12Z)-octadecadienoate [linoleate]: CHEBI:30245; formula C18H31O2, charge -1; SMILES CCCCC/C=C\C/C=C\CCCCCCCC(=O)[O-]
- O2 [dioxygen]: CHEBI:15379; formula O2, charge 0; SMILES O=O
- (11S)-hydroperoxy-(9Z,12Z)-octadecadienoate [(11S)-11-hydroperoxylinoleate]: CHEBI:57467; formula C18H31O4, charge -1; SMILES CCCCC/C=C\[C@@H](/C=C\CCCCCCCC(=O)[O-])OO
Reaction SMILES (left to right): CCCCC/C=C\C/C=C\CCCCCCCC(=O)[O-].O=O>>CCCCC/C=C\[C@@H](/C=C\CCCCCCCC(=O)[O-])OO
Status: approved, chemically balanced.

Enzymes curated in Swiss-Prot (6 proteins, 6 organisms):
- Gaeumannomyces avenae (Oat take-all root rot fungus) (Gaeumannomyces graminis var. avenae): (Q8X151; experimental; PMID:15629124)
- Gaeumannomyces tritici (Wheat and barley take-all root rot fungus) (Gaeumannomyces graminis var. tritici): (Q8X150; experimental; PMID:10751400, PMID:9582345)
- Nakataea oryzae (Rice stem rot fungus) (Magnaporthe salvinii): (P0CT92; experimental; PMID:23233731)
- Pyricularia oryzae (strain 70-15 / ATCC MYA-4617 / FGSC 8958) (Rice blast fungus) (Magnaporthe oryzae): MGG_08499 (G4NAP4; experimental; PMID:26264916)
- Colletotrichum gloeosporioides (strain Cg-14) (Anthracnose fungus) (Glomerella cingulata): CGLO_15145 (T0JRM4; by similarity)
- Fusarium oxysporum (strain Fo5176) (Fusarium vascular wilt): FOXB_09004 (F9FRH4; by similarity)

Literature: PMID:23233731, PMID:26264916, PMID:9582345, PMID:9778131, PMID:9582346

Enzyme classification: EC 1.13.11.45, linoleate 11-lipoxygenase
Gene Ontology function: GO:0050584 linoleate 11-lipoxygenase activity
Cross-references: MetaCyc 1.13.11.45-RXN; KEGG R05718
Rhea entry RHEA:18993.
